Fursultiamine hydrochloride
KEGG compound C18376

[Properties]
Formula: C17H26N4O3S2. HCl
Exact mass: 434.1213
Mol weight: 435.01

[Comment]
Same as: D03321

[Cross-references]
CAS: 2105-43-3
PubChem: 124489050
ChEBI: 81714
